6G,6-kestotetraose (cpd24378) in ModelSEED biochemistry

formula C24H42O21, charge 0, mass 666.0; SMILES OC[C@H]1O[C@@](CO)(OC[C@H]2O[C@@](CO)(OC[C@H]3O[C@H](O[C@]4(CO)O[C@H](CO)[C@@H](O)[C@@H]4O)[C@H](O)[C@@H](O)[C@@H]3O)[C@@H](O)[C@@H]2O)[C@@H](O)[C@@H]1O; InChIKey KOOZCCYWPAFTCF-DLQNOBSRSA-N

Synonyms: kestotetraose

MetaCyc CPD-2281

Formed in:
- 6G,6-kestotetraose [outside] <=> 6G,6-kestotetraose [inside] (rxn28579)
- H+ [outside] + 6G,6-kestotetraose [outside] <=> H+ [inside] + 6G,6-kestotetraose [inside] (rxn29579)
- H2O [inside] + ATP [inside] + 6G,6-kestotetraose [outside] => ADP [inside] + Phosphate [inside] + H+ [inside] + 6G,6-kestotetraose [inside] (rxn29747)
- H+ [inside] + 6G,6-kestotetraose [outside] <=> H+ [outside] + 6G,6-kestotetraose [inside] (rxn29833)
Consumed in:
- H2O + 6G,6-kestotetraose => D-Fructose + 6G-kestotriose (rxn23751, EC 3.2.1.-)
- H2O + 6G,6-kestotetraose => 6G-kestotriose + beta-D-Fructose (rxn37234, EC 3.2.1.-)